EC 3.3.2.4: trans-epoxysuccinate hydrolase (BRENDA)
Reaction: trans-2,3-epoxysuccinate + H2O = meso-tartrate
Class: Hydrolases > Acting on ether bonds > Ether hydrolases
Synonyms: EC 4.2.1.37, hydratase, trans-epoxysuccinate, tartrate epoxydase, trans-epoxysuccinate hydratase
KEGG pathways: Glyoxylate and dicarboxylate metabolism

Protein:
- Pseudomonas putida [Allen 1969]
- immoblized cells; Achromobacter viscosum, Achromobacter viscosum BAC-24 [Tudorascu 1998]

Natural substrates and products:
- trans-2,3-epoxysuccinate + H2O -> meso-tartrate (carbon source); Pseudomonas putida [Allen 1969]

Substrates and products:
- D-trans-2,3-epoxysuccinate + H2O -> meso-tartrate; Pseudomonas putida [Allen 1969]
- L-trans-2,3-epoxysuccinate + H2O -> meso-tartrate; Pseudomonas putida [Allen 1969]
- monobutyrylcholine epoxysuccinate + H2O -> L-(+)-butyrylcholine bitartrate; Achromobacter viscosum, Achromobacter viscosum BAC-24 [Tudorascu 1998]
- trans-2,3-epoxysuccinate + H2O -> meso-tartrate (D- and L-trans-2,3-epoxysuccinate, not: cis-epoxysuccinate); Pseudomonas putida [Allen 1969]

Inhibitors (-):
- 5,5'-dithiobis(2-nitrobenzoic acid); Pseudomonas putida [Allen 1969]
- p-chloromercuribenzoate; Pseudomonas putida [Allen 1969]

KM:
- 0.885 mM for D,L-trans-2,3-epoxysuccinate; Pseudomonas putida [Allen 1969]
- 2.15 mM for L-trans-2,3-epoxysuccinate; Pseudomonas putida [Allen 1969]

kcat:
- 317 s-1 for L-trans-2,3-epoxysuccinate; Pseudomonas putida [Allen 1969]
- 83.3 s-1 for D-trans-2,3-epoxysuccinate; Pseudomonas putida [Allen 1969]

Specific activity:
- 229 µmol/min/mg; Pseudomonas putida [Allen 1969]

Molecular weight:
- 66300 Da (sedimentation velocity, diffusion coefficient); Pseudomonas putida [Allen 1969]

pH optimum:
- 8.6-8.9; Pseudomonas putida [Allen 1969]

pH range:
- 7-10 (pH 7: 10% of optimal activity, pH 10: 20% of optimal activity); Pseudomonas putida [Allen 1969]

Storage:
- -15°C; Pseudomonas putida [Allen 1969]

Application:
- pharmacology (the reaction product L-(+)-butyrylcholine bitartrate may be used as a lecithin substitute); Achromobacter viscosum [Tudorascu 1998]

References:
[Allen 1969] Allen, R.H.; Jacoby, W.B. Tartaric acid metabolism. IX. Synthesis with tartrate epoxidase (1969), J. Biol. Chem., 244, 2078-2084.
[Tudorascu 1998] Tudorascu, M.; Popa, I.; Tudorascu S. High optical purity of L(+)-butyrylcholine bitartrate synthesis after enzymatic treatment (1998), Prog. Catal., 7, 31-36.